Automatic matches of the figure's words to Homo sapiens gene names (unchecked): ATR, MAF1, INO80, MRC1, MT-TA, SETX, BRCA1
Automatic matches of the figure's words to Mus musculus gene names (unchecked): Atr, Maf1, Ino80, Mrc1, mt-Ta, Setx, fa, Brca1

Caption: A) Accessory helicases including Rep (E. coli), PcrA (B. subtilis), Rrm3, Sen1 (yeast) or SETX (human) can assist the replicative helicase by dislodging transcription complexes ahead of the replication fork.B) The S-phase checkpoint can monitor and respond to replication forks stalled at transcription complexes in eukaryotic cells. The Mec1/ATR kinase may promote fork progression and stability at transcribed genes by phosphorylating the nucleoporin Mlp1, thereby releasing genes from the nuclear pore to reduce topological tension. The checkpoint also controls tRNA gene transcription mediated by the Maf1 repressor to reduce interference with replication. The osmostress-induced protein kinase Hog1 phosphorylates Mrc1, a downstream component of the Mec1/ATR pathway, thereby preventing early origin firing and fork progression to prevent TRCs during osmostress. In addition, Mec1/ATR, in cooperation with INO80 and PAF1C, can trigger the efficient removal of chromatin-bound RNAPII near early firing origins. NPC, Nuclear Pore ComplexC) Replication forks stalled at transcription complexes can resume DNA synthesis by different fork restart and DNA repair pathways. (i) A replication fork stalled at a transcription complex can be rescued by firing of an adjacent dormant origin. This back-up replication fork encounters the transcription complex from the opposite direction and may represent a second chance to remove the transcription block and resume DNA synthesis. Alternatively, replication forks stalled at TRCs may be stabilized by ATR, BRCA2, or the FA-pathway (ii). Prolonged stalling of the replication fork may also promote re-annealing of parental strands priming fork reversal. Removal of the transcription block by one or several of the pathways/factors listed can then promote fork restart (iii). If the transcription block persists, this may ultimately lead to fork breakage (iv). Break-induced replication (BIR) and/or homologous recombination (HR)-dependent repair mechanisms may then be used to overcome the obstacle.
Paper: Conflict resolution in the genome: how transcription and replication make it work. Stephan Hamperl, et al. Cell. ;167(6):1455-1467. PMC5141617, F4
Pathway figure: Conflict resolution in the genome: how transcription and replication make it work
